Decreased, intracellular chloride
Key event 1416, AOP-Wiki

Level of organisation: Cellular
Upstream events: Reduced, GABA-A receptor activation
Downstream events: Activated, membrane depolarization

Part of:
- presynaptic neuron 2 repression to epilepsy (AOP 231, as key event)